Necroptosis-related cell types and pathways in OA
Focus on necroptosis: its role in the pathogenesis and therapeutic potential of osteoarthritis. Yuhong Ouyang, et al. Front Immunol. 2026 Mar 30;17(NA). PMC13071503, F3

Schematic diagram of necroptosis-related cell types and pathways in OA. (A) (Chondrocytes and cartilage damage): In the pathological state of OA, the RIPK1–RIPK3–MLKL axis in chondrocytes is abnormally activated, leading to increased necroptosis. This results in cell rupture and the release of DAMPs and pro-inflammatory mediators, which trigger cartilage matrix degradation and structural damage. Application of necroptosis inhibitors (such as RIPK1 inhibitors) can inhibit RIPK1 signaling, thereby reducing RIPK3 and MLKL activity, enhancing chondrocyte survival and matrix synthesis. (B) (Synovial cells and inflammation): Activation of RIPK1 in synovial fibroblasts and macrophages drives NF-κB and MAPK signaling, producing numerous cytokines and inflammatory mediators. This induces necroptosis in synovial cells, thereby contributing to synovitis. DAMPs released from necrotic cells further activate immune cells, including macrophages and dendritic cells, amplifying local and systemic inflammation. (C) (Osteoblasts/osteoclasts and imbalance in bone remodeling): The RIPK1–RIPK3–MLKL pathway and TNF-α and RANKL-mediated signaling pathways promote osteoclast formation and increased activity. These effects inhibit osteogenesis as a downstream consequence, leading to decreased bone mass and an imbalance in bone remodeling. Bone marrow mesenchymal stem cell-derived factors, such as BMP and CXCL9, can promote osteoblast survival and differentiation, and regulate osteoclast activity, potentially partially restoring the balance of bone remodeling

Possible Homo sapiens genes, matched automatically to the figure's text: RIPK1, RIPK3, MLKL, IMPACT, CXCL9
